Protein: ATF6 (activating transcription factor 6)
Species: Homo sapiens
Database: PhosphoSitePlus regulatory sites
Protein type: Membrane protein, integral; Transcription factor
UniProt: P18850

Modified sites with a known effect (3):
- S104 phosphorylation: SSSYSVSsPRSVDSY | process: transcription, induced | PMID 25135476
- K152 ubiquitylation: AEPLKEDkPVTGPRN | process: signaling pathway regulation | note: K152 ATF6 is required for PRR-induced, RNF186-dependent antimicrobial  pathways in human MDMs | PMID 34623328
- T166 phosphorylation: NKTENGLtPKKKIQV | function: protein degradation; molecular association, regulation; intracellular localization | process: cell cycle regulation; autophagy, induced; cell differentiation, induced; transcription, induced | protein binding: EBP (induced) | other binding: DNA (induced) | PMID 25135476; 37239128
